Organism: Sphingomonas paucimobilis (Pseudomonas paucimobilis)

Sub-pathway: 2-hydroxymuconate and catechol from dibenzo-p-dioxin
Step 2 of 3: 2,2',3-trihydroxybiphenyl dioxygenase, gene dbfB, UniProt P47243, EC 1.13.11.-
  Cofactors: Fe(2+)
  Function: Responsible for meta-cleavage of the first aromatic ring of 2,2',3-trihydroxybiphenyl and 2,3-dihydroxybiphenyl. 2,2',3-trihydroxydiphenyl ether, catechol, 3-methylcatechol, and 4-methylcatechol are oxidized less efficiently and 3,4-dihydroxybiphenyl is oxidized considerably less efficiently.

Pathway: dibenzo-p-dioxin degradation (xenobiotic degradation) in Sphingomonas paucimobilis (Pseudomonas paucimobilis).
